dTDP-N-acetylthomosamine biosynthesis

Organisms with evidence: Escherichia coli str. K-12 substr. MG1655, Saccharopolyspora spinosa, Haloferax volcanii, Streptomyces antibioticus, Saccharopolyspora erythraea NRRL 2338, Escherichia coli, Streptomyces sp. KCTC 0041BP, Aneurinibacillus thermoaerophilus, Streptomyces venezuelae, Actinoalloteichus caeruleus, Streptomyces argillaceus, Streptomyces ravidus, Streptomyces fradiae, Streptomyces peucetius subsp. caesius, Sulfurisphaera tokodaii, Micromonospora megalomicea, Streptomyces venezuelae ATCC 10712
Source: MetaCyc

Reaction steps:
1. dTTP + α-D-glucopyranose 1-phosphate + H+ => dTDP-α-D-glucose + diphosphate (EC 2.7.7.24; DTDPGLUCOSEPP-RXN)
   enzyme: dTDP-glucose pyrophosphorylase [Escherichia coli], encoded by rffH (b3789); located in cytosol
   enzyme: glucose-1-phosphate thymidylyltransferase [Saccharopolyspora spinosa], encoded by gtt (Q93EK1)
   enzyme: glucose-1-phosphate thymidylyltransferase [Haloferax volcanii], encoded by agl11 (HVO_2057)
   enzyme: glucose-1-phosphate thymidylyltransferase [Streptomyces antibioticus], encoded by oleS (Q9RR29)
   enzyme: glucose-1-phosphate thymidylyltransferase [Saccharopolyspora erythraea], encoded by rfbA (A4FPS2)
   enzyme: glucose-1-phosphate thymidylyltransferase [Escherichia coli], encoded by rmlA (Q6E7F3)
   enzyme: glucose-1-phosphate thymidylyltransferase [Streptomyces sp. KCTC 0041BP], encoded by gerD (Q331R2)
   enzyme: glucose-1-phosphate thymidylyltransferase [Aneurinibacillus thermoaerophilus], encoded by rmlA (Q6T1W3)
   enzyme: glucose-1-phosphate thymidylyltransferase [Streptomyces venezuelae], encoded by desIII (Q9ZGH2), jadQ
   enzyme: glucose-1-phosphate thymidylyltransferase [Actinoalloteichus caeruleus], encoded by novV (Q9L9E6)
   enzyme: dTDP-glucose pyrophosphorylase [Escherichia coli], encoded by rfbA (b2039); cofactors: Mg2+; inhibited by UDP-D-glucose (competitive), diphosphate, dTDP-β-L-rhamnose, dTDP-α-D-glucose; located in cytosol
   enzyme: glucose-1-phosphate thymidylyltransferase, gene not recorded
   enzyme: glucose-1-phosphate thymidylyltransferase [Streptomyces argillaceus], encoded by mtmD (Q194R4)
   enzyme: glucose-1-phosphate thymidylyltransferase [Streptomyces ravidus], encoded by ravd (D1H0J0)
   enzyme: glucose-1-phosphate thymidylyltransferase [Streptomyces fradiae], encoded by tylA1 (Q54143)
   enzyme: glucose-1-phosphate thymidylyltransferase [Streptomyces peucetius subsp. caesius], encoded by dnmL (C6K8M0)
   enzyme: glucose-1-phosphate thymidylyltransferase [Sulfolobus tokodaii], encoded by ST0452 (STK_04520); cofactors: Mg2+
   enzyme: glucose-1-phosphate thymidylyltransferase [Micromonospora megalomicea], encoded by megL
2. dTDP-α-D-glucose => H2O + dTDP-4-dehydro-6-deoxy-α-D-glucopyranose (EC 4.2.1.46; DTDPGLUCDEHYDRAT-RXN)
   enzyme: dTDP-glucose 4,6-dehydratase [Streptomyces sp. KCTC 0041BP], encoded by gerE (Q331R3); cofactors: NAD+
   enzyme: dTDP-glucose 4,6-dehydratase [Escherichia coli], encoded by rmlB (Q6E7F4)
   enzyme: dTDP-glucose 4,6-dehydratase [Aneurinibacillus thermoaerophilus], encoded by rmlB (Q6T1W2)
   enzyme: dTDP-glucose 4,6-dehydratase [Streptomyces venezuelae], encoded by desIV (Q9ZGH3), jadT (Q939Q5)
   enzyme: dTDP-glucose 4,6-dehydratase [Actinoalloteichus caeruleus], encoded by novT (Q9L9E8)
   enzyme: dTDP-glucose 4,6-dehydratase, gene not recorded
   enzyme: dTDP-glucose 4,6-dehydratase [Streptomyces fradiae], encoded by tylA2 (Q54144)
   enzyme: dTDP-glucose 4,6-dehydratase [Escherichia coli], encoded by rfbB (b2041); cofactors: NAD+; inhibited by R'C(R)SH, dTDP-6-deoxy-α-D-glucose (competitive); located in cytosol
   enzyme: dTDP-glucose 4,6-dehydratase [Streptomyces argillaceus], encoded by mtmE (Q194R3)
   enzyme: dTDP-D-glucose 4,6-dehydratase [Streptomyces peucetius subsp. caesius], encoded by dnmM (Q9R5L1); cofactors: NAD+
   enzyme: dTDP-glucose 4,6-dehydratase [Streptomyces ravidus], encoded by ravE (D1H0J1); cofactors: NAD+
   enzyme: dTDP-glucose 4,6-dehydratase [Streptomyces antibioticus], encoded by oleE (Q9RR28)
   enzyme: dTDP-glucose-4,6-dehydratase [Haloferax volcanii], encoded by agl12 (HVO_2059)
   enzyme: dTDP-glucose 4,6-dehydratase [Saccharopolyspora erythraea], encoded by gdh (Q54116); cofactors: NAD+; inhibited by dTTP (competitive), dTDP (competitive)
   enzyme: dTDP-glucose 4,6-dehydratase [Escherichia coli], encoded by rffG (b3788); cofactors: NAD+; located in cytosol
   enzyme: dTDP-glucose 4,6-dehydratase [Saccharopolyspora spinosa], encoded by gdh (Q93EK0); activated by NAD+
   enzyme: dTDP-glucose 4,6-dehydratase [Micromonospora megalomicea], encoded by megM
3. dTDP-4-dehydro-6-deoxy-α-D-glucopyranose + L-glutamate <=> dTDP-4-amino-4,6-dideoxy-α-D-galactose + 2-oxoglutarate (EC 2.6.1.59; RFFTRANS-RXN)
   enzyme: dTDP-4-dehydro-6-deoxy-D-glucose transaminase [Escherichia coli], encoded by wecE (b3791); cofactors: pyridoxal 5'-phosphate; located in cytosol
4. dTDP-4-amino-4,6-dideoxy-α-D-galactose + acetyl-CoA => H+ + dTDP-4-acetamido-4,6-dideoxy-α-D-galactose + coenzyme A (EC 2.3.1.210; TDPFUCACTRANS-RXN)
   enzyme: dTDP-4-amino-4,6-dideoxy-D-galactose acyltransferase [Escherichia coli], encoded by rffC (b3790); located in cytosol

Genes (33): rffH, gtt, agl11, oleS, rfbA, rmlA, gerD, desIII, novV, mtmD, ravd, tylA1, dnmL, ST0452, megL, jadQ, gerE, rmlB, desIV, novT, tylA2, rfbB, jadT, mtmE, dnmM, ravE, oleE, agl12, gdh, rffG, megM, wecE, rffC

Identifier: PWY-7315
Synonyms: dTDP-4-acetamido-α-D-fucose biosynthesis; dTDP-4-acetamido-4,6-dideoxy-α-D-galactose biosynthesis
Pathway class: dTDP-sugar Biosynthesis
Part of: superpathway of dTDP-glucose-derived O-antigen building blocks biosynthesis; superpathway of enterobacterial common antigen biosynthesis
Linked pathways: dTDP-4-acetamido-4,6-dideoxy-α-D-galactose -> enterobacterial common antigen biosynthesis
Expected taxonomic range: Pseudomonadota
